Receptor: TRPA1
Organism: Homo sapiens
Protein name: Transient receptor potential cation channel subfamily A member 1

Ligands in cell-cell communication lists:
- 15-Deoxy-d-12,14-PGJ2: listed by MetaLinksDB; metabolite inhibition; score 968; metabolite activation
- 4-Methoxybenzaldehyde: listed by MetaLinksDB; metabolite activation; score 700
- Acetaldehyde: listed by MetaLinksDB; metabolite activation
- Allicin: listed by MetaLinksDB; metabolite activation; score 962
- Ganoderiol F: listed by MetaLinksDB; metabolite activation; score 775
- Menthol: listed by MetaLinksDB; metabolite activation; score 838
- Pyruvaldehyde: listed by MEBOCOST; metabolite receptor; channel
- p-Menthan-3-ol: listed by MetaLinksDB; metabolite inhibition; score 994; metabolite activation